Automatic matches of the figure's words to Homo sapiens gene names (unchecked): MTOR, ATG7, ATG3
Automatic matches of the figure's words to Mus musculus gene names (unchecked): Mtor, Atg7, Atg3

Caption: A schematic model of the molecular mechanisms associated with PD-induced autophagy in NCI-H460 and A549 cells. According to this model, when NCI-H460 and A549 cells were exposed to PD, the phagosome converted to double-layered membranes of autophagosomes through increasing expression levels of Atg proteins including Beclin-1, Atg-3 and Atg-7 as well as leading to the conversion of LC3-I to LC3-II. The inhibition of PI3K/Akt/mTOR signaling pathway and activation of JNK and p38 MAPK signaling pathways contributed to the accumulation of LC3-II, which were the possible upstream signaling pathways of PD-induced autophagy. Once the autophagosome was developed, its maturation was complete upon fusion with lysosome to form autophagolysosome. Eventually, programmed cell death was induced by PD. The schematic model compiled with the results and conclusions of this study (→: Stimulatory Modification, ⊥: Inhibitory Modification).
Paper: Platycodin-D Induced Autophagy in Non-Small Cell Lung Cancer Cells via PI3K/Akt/mTOR and MAPK Signaling Pathways. Ruolin Zhao, et al. J Cancer. 2015;6(7):623-631. PMC4466411, F5
Pathway figure: Schematic model of the molecular mechanisms associated with PD-induced autophagy in NCI-H460 and A549 cells
